Kinetic measurements of one enzymatic reaction
Homo sapiens: membrane alanyl aminopeptidase (EC 3.4.11.2), ANPEP (P15144). Source: Purification and properties of aminopeptidase and arylamidase from human liver (PMID 7358628).
  - forward direction; tissue liver; pH 7.5, 37 °C; Km(L-Leucinamide) 0.00059 M, concentration(L-Leucinamide) 0.004 M, Vmax 4.639e-07 M s^-1
Hordeum vulgare: leucyl aminopeptidase (EC 3.4.11.1). Source: Purification and partial characterization of barley leucine aminopeptidase (PMID 16659173).
  - forward direction; activated by Mg2+

Reaction: H2O + L-Leucinamide <-> L-Leucine + NH3 (SABIO-RK)